SBML model, repository COVID-19-Causal-Reasoning/CovidPathways: RTC-and-transcription_stable


Species
- Replication_space_transcription_space_complex_space__complex_double_space_membrane_space_vesicle_space_(DMV)_space_(builds_space_membrane_space_network_space_from_space_ER_space_membrane_space_and_space_accumulates_space_at_space_perinuclear_space_regions: symbol glyph2; levels 0-1
- Replication_space_transcription_space_complex_space__complex_double_space_membrane_space_vesicle_space_(DMV)_space_(builds_space_membrane_space_network_space_from_space_ER_space_membrane_space_and_space_accumulates_space_at_space_perinuclear_space_regions: symbol glyph3; levels 0-1; fixed
- CoV_space_poly-br_merase_space_complex_complex: symbol glyph4; levels 0-1
- complex_complex: symbol glyph6; levels 0-1
- (+)gRNA_space_(including_space_ORF1a_space_ORF1b)_gene: symbol glyph17; levels 0-1
- pp1a: symbol glyph46; levels 0-1
- (+)sgRNA_space_(2-9)_gene: symbol glyph20; levels 0-1
- nsp9: symbol glyph42; levels 0-1
- (-)gRNA_space_(including_space_ORF1a_space_ORF1b)_gene: symbol glyph16; levels 0-1
- pp1ab: symbol glyph53; levels 0-1
- viral_space_accessory: symbol glyph19; levels 0-1
- structural_space_proteins: symbol glyph18; levels 0-1

Logical rules
- Replication_space_transcription_space_complex_space__complex_double_space_membrane_space_vesicle_space_(DMV)_space_(builds_space_membrane_space_network_space_from_space_ER_space_membrane_space_and_space_accumulates_space_at_space_perinuclear_space_regions (glyph2): level 1 if glyph3 = 1; otherwise 0
   inputs: Replication_space_transcription_space_complex_space__complex_double_space_membrane_space_vesicle_space_(DMV)_space_(builds_space_membrane_space_network_space_from_space_ER_space_membrane_space_and_space_accumulates_space_at_space_perinuclear_space_regions (glyph3) (activates)
- CoV_space_poly-br_merase_space_complex_complex: level 1 if glyph2 = 1; otherwise 0
   inputs: Replication_space_transcription_space_complex_space__complex_double_space_membrane_space_vesicle_space_(DMV)_space_(builds_space_membrane_space_network_space_from_space_ER_space_membrane_space_and_space_accumulates_space_at_space_perinuclear_space_regions (glyph2) (activates)
- complex_complex: level 1 if glyph2 = 1; otherwise 0
   inputs: Replication_space_transcription_space_complex_space__complex_double_space_membrane_space_vesicle_space_(DMV)_space_(builds_space_membrane_space_network_space_from_space_ER_space_membrane_space_and_space_accumulates_space_at_space_perinuclear_space_regions (glyph2) (activates)
- (+)gRNA_space_(including_space_ORF1a_space_ORF1b)_gene: level 1 if glyph2 = 1; otherwise 0
   inputs: Replication_space_transcription_space_complex_space__complex_double_space_membrane_space_vesicle_space_(DMV)_space_(builds_space_membrane_space_network_space_from_space_ER_space_membrane_space_and_space_accumulates_space_at_space_perinuclear_space_regions (glyph2) (activates)
- pp1a: level 1 if glyph17 = 1; otherwise 0
   inputs: (+)gRNA_space_(including_space_ORF1a_space_ORF1b)_gene (activates)
- (+)sgRNA_space_(2-9)_gene: level 1 if glyph3 = 1; otherwise 0
   inputs: Replication_space_transcription_space_complex_space__complex_double_space_membrane_space_vesicle_space_(DMV)_space_(builds_space_membrane_space_network_space_from_space_ER_space_membrane_space_and_space_accumulates_space_at_space_perinuclear_space_regions (glyph3) (activates)
- nsp9: level 1 if glyph2 = 1; otherwise 0
   inputs: Replication_space_transcription_space_complex_space__complex_double_space_membrane_space_vesicle_space_(DMV)_space_(builds_space_membrane_space_network_space_from_space_ER_space_membrane_space_and_space_accumulates_space_at_space_perinuclear_space_regions (glyph2) (activates)
- (-)gRNA_space_(including_space_ORF1a_space_ORF1b)_gene: level 1 if glyph2 = 1; otherwise 0
   inputs: Replication_space_transcription_space_complex_space__complex_double_space_membrane_space_vesicle_space_(DMV)_space_(builds_space_membrane_space_network_space_from_space_ER_space_membrane_space_and_space_accumulates_space_at_space_perinuclear_space_regions (glyph2) (activates)
- pp1ab: level 1 if glyph17 = 1; otherwise 0
   inputs: (+)gRNA_space_(including_space_ORF1a_space_ORF1b)_gene (activates)
- viral_space_accessory: level 1 if glyph20 = 1; otherwise 0
   inputs: (+)sgRNA_space_(2-9)_gene (activates)
- structural_space_proteins: level 1 if glyph20 = 1; otherwise 0
   inputs: (+)sgRNA_space_(2-9)_gene (activates)